NDST1-AS1 (Homo sapiens): relations recorded in Comparative Toxicogenomics Database

NDST1-AS1 is affected by Lactic Acid [PMID 30851411]; aflatoxin B1 [PMID 30157460].